Ligand: COL18A1
Organism: Gallus gallus

Receptors in cell-cell communication lists:
- GPC1 (Glypican-1): listed by ConnectomeDB2025; inferred from the human pair; PMID 11336704
- GPC4: listed by ConnectomeDB2025; inferred from the human pair; PMID 11336704
- ITGA5: listed by ConnectomeDB2025; inferred from the human pair; PMID 11158588, 12682293
- ITGAV (Integrin alpha-V): listed by ConnectomeDB2025; inferred from the human pair; PMID 11158588, 12682293
- ITGB1 (Integrin beta-1): listed by ConnectomeDB2025; inferred from the human pair; PMID 12682293
- ITGB3: listed by ConnectomeDB2025; inferred from the human pair; PMID 12682293
- KDR: listed by ConnectomeDB2025; inferred from the human pair; PMID 12029087
- PTPRS (Receptor-type tyrosine-protein phosphatase S): listed by ConnectomeDB2025; PMID 11865065